microRNA: hsa-miR-4797-3p
Species: Mus musculus
Database: miRTarBase
Content: experimentally tested microRNA to target interactions; genes are those of the organism named

Weak evidence from HITS-CLIP聽, PMID 24038734 (1):
- Tmem127 (transmembrane protein 127)
